iECIAI39_1322: Transport; Inner Membrane
Organism: Escherichia coli IAI39
5 reactions.

1. L-galactonate transport via proton symport (periplasm) (GALCTNLt2pp)
   L-Galactonate [periplasm] + H+ [periplasm] => L-Galactonate [cytosol] + H+ [cytosol]
   Rhea 28823, 28824; MetaNetX MNXR99958

2. 2-O-alpha-mannosyl-D-glycerate transport via PEP:Pyr PTS (periplasm) (MANGLYCptspp)
   2(alpha-D-Mannosyl)-D-glycerate [periplasm] + Phosphoenolpyruvate [cytosol] => 2(alpha-D-Mannosyl-6-phosphate)-D-glycerate [cytosol] + Pyruvate [cytosol]
   MetaNetX MNXR101394

3. L-asparagine reversible transport via proton symport (periplasm) (ASNt2rpp)
   L-Asparagine [periplasm] + H+ [periplasm] <=> L-Asparagine [cytosol] + H+ [cytosol]
   MetaNetX MNXR96066

4. Psicoselysine transport via proton symport (periplasm) (PSCLYSt2pp)
   H+ [periplasm] + Psicoselysine [periplasm] => H+ [cytosol] + Psicoselysine [cytosol]
   MetaNetX MNXR103227

5. S-methylmethionine permease (periplasm) (MMETt2pp)
   H+ [periplasm] + S-Methyl-L-methionine [periplasm] => H+ [cytosol] + S-Methyl-L-methionine [cytosol]
   MetaNetX MNXR101658